Ortholog: interferon-stimulated gene 20 kDa protein
KEGG ortholog K12579
Symbol: ISG20
EC: 3.1.13.1

[Functional classification]
* KEGG Orthology (KO) > Brite Hierarchies > Protein families: genetic information processing > Ribosome biogenesis
* KEGG Orthology (KO) > Brite Hierarchies > Protein families: genetic information processing > Transfer RNA biogenesis
* Enzymes > 3. Hydrolases > 3.1  Acting on ester bonds > 3.1.13  Exoribonucleases producing 5'-phosphomonoesters > 3.1.13.1  exoribonuclease II
* Ribosome biogenesis > Eukaryotic type > Other ribosome biogenesis factors
* Transfer RNA biogenesis > Prokaryotic type > tRNA degradation factors

[Genes in model organisms]
* Homo sapiens (human): ISG20
* Mus musculus (house mouse): Isg20
* Rattus norvegicus (rat): Isg20

[Cross-references]
* GO: 0008310

[References]
* Espert L et al. ISG20, a new interferon-induced RNase specific for single-stranded RNA, defines an alternative antiviral pathway against RNA genomic viruses. J Biol Chem 278:16151-8 (2003) PMID:12594219
